# TRA2B
Organism: Homo sapiens
Identifier: P62995
Protein name: Transformer-2 protein homolog beta

Regulation collected from pathway and interaction resources:
- MYC (Myc proto-oncogene protein) activates TRA2B [SPIKE; PMID 17093053]
- AR (Androgen receptor) regulates transcription of TRA2B [HTRIdb; PMID 20610535]
- FOXP3 (Forkhead box protein P3) regulates transcription of TRA2B [HTRIdb; PMID 20554955]
- HNRNPA1 (Heterogeneous nuclear ribonucleoprotein A1) induces transcription of TRA2B [SIGNOR; PMID 31311954]
- hsa-miR-10a-5p targets the mRNA of TRA2B [miRTarBase, miRecords; PMID 21118818]
- hsa-miR-10b-5p targets the mRNA of TRA2B [miRTarBase, miRecords; PMID 21118818]
- hsa-miR-204-3p targets the mRNA of TRA2B [ncRDeathDB; PMID 25342468]
- hsa-miR-204-5p targets the mRNA of TRA2B [ncRDeathDB; PMID 25342468]
- Binding partners, no direction known: CLK3 [HINT, HuRI, IntAct; PMID 32707033, 33961781, 32296183]; IVNS1ABP [HPRD, SPIKE; PMID 16169070]; LUM [HPRD, SPIKE; PMID 16169070]; RBMX [HINT, HPRD, HuRI, IntAct, Lit-BM-17; PMID 10749975, 12165565, 21399644, 22365833, 32296183]; RNPS1 [HINT, HPRD, Lit-BM-17, SPIKE; PMID 14729963, 17353931, 17145710]; SRPK2 [HINT, HuRI, InnateDB, IntAct; PMID 23602568, 32707033, 32296183]; SRSF4 [HuRI, IntAct; PMID 22365833, 32296183]; SRSF9 [BioGRID, HINT, HPRD, HuRI; PMID 11875052, 21399644]; TNPO3 [HINT, HPRD; PMID 10713112, 35271311]; YTHDC1 [HPRD, HuRI, IntAct; PMID 9473574, 21988832, 32296183]; YWHAG [DOMINO, HINT, HPRD, IntAct, SPIKE; PMID 15324660, 17353931, 17145710]; YWHAZ [DOMINO, HINT, HPRD, SPIKE; PMID 15324660, 17353931, 17145710]

Intercellular roles and location: intracellular